References for The Rictor/mTORC2 (Rictor) Family (TC 8.A.188)

Jacinto, E., R. Loewith, A. Schmidt, S. Lin, M.A. Rüegg, A. Hall, and M.N. Hall. (2004). Mammalian TOR complex 2 controls the actin cytoskeleton and is rapamycin insensitive. Nat. Cell Biol. 6: 1122-1128.
Sarbassov, D.D., D.A. Guertin, S.M. Ali, and D.M. Sabatini. (2005). Phosphorylation and regulation of Akt/PKB by the rictor-mTOR complex. Science 307: 1098-1101.
Sarbassov, D.D., S.M. Ali, D.H. Kim, D.A. Guertin, R.R. Latek, H. Erdjument-Bromage, P. Tempst, and D.M. Sabatini. (2004). Rictor, a novel binding partner of mTOR, defines a rapamycin-insensitive and raptor-independent pathway that regulates the cytoskeleton. Curr. Biol. 14: 1296-1302.
Wang, J.D., Y. Shao, D. Liu, N.Y. Liu, and D.Y. Zhu. (2021). Rictor/mTORC2 involves mitochondrial function in ES cells derived cardiomyocytes via mitochondrial Connexin 43. Acta Pharmacol Sin 42: 1790-1797.